Type: synthetic organic

Targets:
- phosphodiesterase 4A [PDE4A] (inhibitor, inhibition, family selective; pIC50 9.0; human; PMID 9177268)
- phosphodiesterase 4B [PDE4B] (inhibitor, inhibition, family selective; pIC50 9.0; human; PMID 9177268)
- phosphodiesterase 4C [PDE4C] (inhibitor, inhibition, family selective; pIC50 6.5; human; PMID 9177268)
- phosphodiesterase 4D [PDE4D] (inhibitor, inhibition, family selective; pIC50 7.2; human; PMID 9177268)

Ligand: rolipram